MNXR201856: reaction in the MetaNetX namespace

Reaction: FMN (MNXM1364148) [side 1] + NAD(+) (MNXM8) [side 2] = FMN (MNXM1364148) [side 2] + NAD(+) (MNXM8) [side 1]
Mass and charge balanced. Transport between compartments.
Compounds:
- FMN (MNXM1364148; chebi:58210), C17H18N4O9P, charge -3, SMILES CC1=C(C)C=C2C(=C1)N=C1C(=O)[N-]C(=O)N=C1N2C[C@H](O)[C@H](O)[C@H](O)COP(=O)([O-])[O-]
- NAD(+) (MNXM8; chebi:57540), C21H26N7O14P2, charge -1, SMILES NC(=O)C1=CC=C[N+]([C@@H]2O[C@H](COP(=O)([O-])OP(=O)([O-])OC[C@H]3O[C@@H](N4C=NC5=C4N=CN=C5N)[C@H](O)[C@@H]3O)[C@@H](O)[C@H]2O)=C1

The same reaction in each source database:
- Rhea 73159: FMN(out) + NAD(+)(in) = FMN(in) + NAD(+)(out)
